Cyanosulfidic geochemical scenario proposed by Sutherland and co-workers [,,]
Prebiotic Reaction Networks in Water. Quoc Phuong Tran, et al. Life (Basel). 2020 Dec;10(12):352. PMC7765580, Figure 6

Cyanosulfidic geochemical scenario proposed by Sutherland and co-workers [,,]. (A) Reaction scheme for the cyanocuprate-photocatalytic synthesis of ribonucleotide and amino acid intermediates. Not shown are pathways for additional amino acid and phospholipid precursors. For more details, see reference []. (B) Scheme for arabinose aminooxazoline synthesis 28 via the Powner-Sutherland pathway from potential evaporites that could have yielded the necessary starting materials. Image redrawn based on D of reference []. (C) A post-meteoritic impact geochemical scenario where streams produced from rainfall carry different starting materials derived from various evaporites as shown in (B). The image in (C) was reprinted with permission from reference [].
